Action of anti-BRAF/MEK drugs on the RAS signaling pathway
BRAF Targeting Across Solid Tumors: Molecular Aspects and Clinical Applications. Hiba Mechahougui, et al. Int J Mol Sci. 2025 Apr;26(8). PMC12027668, F1

Mechanism of action of anti-BRAF/MEK drugs on the RAS signaling pathway. RTK, receptor tyrosine kinase (including vegFR, PDGFR, and EGFR); RAS, rat sarcoma virus protein; BRAF, v-Raf murine sarcoma viral oncogene homolog B (including BRAF, CRAF, and ARAF); BRAF V600E, a common activating mutation in BRAF; MAPK, mitogen-activated protein kinase; ERK, extracellular signal-regulated kinase. Figure made with BioRender
